One lipid class (a kind of Globoside Gb4Cer), from SwissLipids.
SMILES: [C@H]([C@@H]([C@@H](CCCCCCCCCCCCCC)O)O)(NC(=O)*)CO[C@@H]1O[C@@H]([C@@H](O[C@@H]2O[C@@H]([C@H](O[C@@H]3[C@@H]([C@@H](O[C@H]4[C@@H]([C@H]([C@@H](O)[C@H](O4)CO)O)NC(C)=O)[C@H]([C@@H](CO)O3)O)O)[C@@H]([C@H]2O)O)CO)[C@@H]([C@H]1O)O)CO

Together, these records describe Globoside Gb4Cer (t18:0).